Target: GLO1
Organism: Homo sapiens
Identifier: Q04760
Protein name: Lactoylglutathione lyase

Regulation collected from pathway and interaction resources:
- CAMK2A (Calcium/calmodulin-dependent protein kinase type II subunit alpha) activates GLO1 [PhosphoSite, SIGNOR, iPTMnet; PMID 19199007, 32966793, 33459186]
- ABL1 (Tyrosine-protein kinase ABL1) activates GLO1 [SIGNOR; PMID 34838714]
- EPHA5 (Ephrin type-A receptor 5) activates GLO1 [SIGNOR; PMID 34838714]
- FGFR2 (Fibroblast growth factor receptor 2) activates GLO1 [SIGNOR; PMID 34838714]
- FGFR3 (Fibroblast growth factor receptor 3) activates GLO1 [SIGNOR; PMID 34838714]
- FGFR4 (Fibroblast growth factor receptor 4) activates GLO1 [SIGNOR; PMID 34838714]
- FGR (Tyrosine-protein kinase Fgr) activates GLO1 [SIGNOR; PMID 34838714]
- FLT1 (Vascular endothelial growth factor receptor 1) activates GLO1 [SIGNOR; PMID 34838714]
- FLT4 (Vascular endothelial growth factor receptor 3) activates GLO1 [SIGNOR; PMID 34838714]
- LYN (Tyrosine-protein kinase Lyn) activates GLO1 [SIGNOR; PMID 34838714]
- SRC (Proto-oncogene tyrosine-protein kinase Src) activates GLO1 [SIGNOR; PMID 34838714]
- YES1 (Tyrosine-protein kinase Yes) activates GLO1 [SIGNOR; PMID 34838714]
- AR (Androgen receptor) regulates transcription of GLO1 [HTRIdb; PMID 20610535]
- FOXP3 (Forkhead box protein P3) regulates transcription of GLO1 [HTRIdb; PMID 20554955]
- Phosphorylation at Thr107 by CAMK2A [PhosphoSite, SIGNOR; PMID 32966793]; CAMK2D [PhosphoSite]
- Phosphorylation at Tyr136 by FGR [SIGNOR; PMID 34838714]; YES1 [SIGNOR; PMID 34838714]; FGFR3 [SIGNOR; PMID 34838714]; FGFR4 [SIGNOR; PMID 34838714]; LYN [SIGNOR; PMID 34838714]; FGFR2 [SIGNOR; PMID 34838714]; EPHA5 [SIGNOR; PMID 34838714]; FLT4 [SIGNOR; PMID 34838714]; ABL1 [SIGNOR; PMID 34838714]; SRC [SIGNOR; PMID 34838714]; FLT1 [SIGNOR; PMID 34838714]
- Binding partners, no direction known: GLO1 [HINT, HPRD; PMID 10521255, 23122816, 35363883, 9218781, 9705294, 11513094]

Intercellular roles and location: intracellular
NetPath pathways: Tumor necrosis factor (TNF) alpha